Pathway: pyrroloquinoline quinone biosynthesis
Organism: Ectopseudomonas mendocina (strain ymp) (Pseudomonas mendocina)

Class: Cofactor biosynthesis

Member: Coenzyme PQQ synthesis protein A, gene pqqA (Pmen_1965), UniProt A4XTR0
  Function: Required for coenzyme pyrroloquinoline quinone (PQQ) biosynthesis. PQQ is probably formed by cross-linking a specific glutamate to a specific tyrosine residue and excising these residues from the peptide.
  Evidence for the pathway: by sequence model
Member: Coenzyme PQQ synthesis protein B, gene pqqB (Pmen_1966), UniProt A4XTR1
  Function: May be involved in the transport of PQQ or its precursor to the periplasm.
  Evidence for the pathway: by sequence model
Member: Pyrroloquinoline-quinone synthase, gene pqqC (Pmen_1967), UniProt A4XTR2, EC 1.3.3.11
  6-(2-amino-2-carboxyethyl)-7,8-dioxo-1,2,3,4,7,8-hexahydroquinoline-2,4-dicarboxylate + 3 O2 = pyrroloquinoline quinone + 2 H2O2 + 2 H2O + H(+) [RHEA:10692]
  Function: Ring cyclization and eight-electron oxidation of 3a-(2-amino-2-carboxyethyl)-4,5-dioxo-4,5,6,7,8,9-hexahydroquinoline-7,9-dicarboxylic-acid to PQQ.
  Evidence for the pathway: by sequence model
Member: PqqA peptide cyclase, gene pqqE (Pmen_1969), UniProt A4XTR4, EC 1.21.98.4
  [PQQ precursor protein] + S-adenosyl-L-methionine = E-Y cross-linked-[PQQ precursor protein] + 5'-deoxyadenosine + L-methionine + H(+) [RHEA:56836]
  Cofactors: [4Fe-4S] cluster
  Function: Catalyzes the cross-linking of a glutamate residue and a tyrosine residue in the PqqA protein as part of the biosynthesis of pyrroloquinoline quinone (PQQ).
  Evidence for the pathway: by sequence model
